# The Sorting Nexin (SNX) Family (TC 8.A.194)

Transporter Classification Database family. Class 8: Accessory Factors Involved in Transport; subclass 8.A: Auxiliary transport proteins.

The Sorting Nexin (SNX) Family

SNX1 and other sorting nexins are involved in several stages of intracellular trafficking. It interacts with membranes containing phosphatidylinositol 3-phosphate (PtdIns(3P)) or phosphatidylinositol 3,5-bisphosphate (PtdIns(3,5)P2) (Cozier et al. 2002). It acts as a component of the retromer membrane-deforming SNX-BAR subcomplex (TC families 9.A.3 and 9.A 63). The SNX-BAR retromer mediates retrograde transport of cargo proteins from endosomes to the trans-Golgi network (TGN) and is involved in endosome-to-plasma membrane transport for cargo protein recycling. The SNX-BAR subcomplex functions to deform the donor membrane into a tubular profile called endosome-to-TGN transport carrier (ETC) and can sense membrane curvature; it has in vitro vesicle-to-membrane remodeling activity (Bhatia et al. 2009, van Weering et al. 2012). It is also involved in retrograde endosome-to-TGN transport of lysosomal enzyme receptors (IGF2R, M6PR and SORT1) and Shiginella dysenteria toxin, StxB. It plays a role in targeting ligand-activated EGFR to the lysosomes for degradation after endocytosis from the cell surface and release from the Golgi (Cozier et al. 2002, Kim et al. 2010). SNX1 interacts with SNX27 and regulates the heavy metal transporter Irt1 (TC# 2.A.5.1.2) (Chandra et al. 2022). Sorting nexins are also found in TC families 9.A.3 and 9.A.63.

A key sorting complex is the Endosomal SNX-BAR Sorting Complex for Promoting Exit (ESCPE-1) that catalyzes the recycling of an array of cargos to the plasma membrane and/or the trans-Golgi network. ESCPE-1 recognizes a hydrophobic-based sorting motif in numerous cargoes and orchestrates their packaging into tubular carriers that pinch off from the endosome and travel to the target organelle (Simonetti et al. 2023). A wide range of pathogens mimic this sorting motif to hijack ESCPE-1 transport to promote their invasion and survival within infected cells. In other instances, ESCPE-1 exerts restrictive functions against pathogens by limiting their replication and infection. Simonetti et al. 2023 discuss ESCPE-1 assembly and functions, with a particular focus on recent advances in the understanding of its role in membrane trafficking, cellular homeostasis and host-pathogen interaction.